Organism: Homo sapiens
Source: UniProt family, family

Members (3):
1. PYGB, PYGL, PYGM

Category: Glycogen phosphorylase